MNXR95865: B alanine pyruvate aminotransferase

Reaction: L-alanine (MNXM1105732) + 3-oxopropanoate (MNXM1368841) = beta-alanine (MNXM144) + pyruvate (MNXM23)
Mass and charge balanced.
Compounds:
- L-alanine (MNXM1105732; chebi:57972), C3H7NO2, charge 0, SMILES C[C@H]([NH3+])C(=O)[O-]
- 3-oxopropanoate (MNXM1368841; chebi:33190), C3H3O3, charge -1, SMILES O=CCC(=O)[O-]
- beta-alanine (MNXM144; chebi:57966), C3H7NO2, charge 0, SMILES [NH3+]CCC(=O)[O-]
- pyruvate (MNXM23; chebi:15361), C3H3O3, charge -1, SMILES CC(=O)C(=O)[O-]
EC numbers: 2.6.1.18 (beta-alanine--pyruvate transaminase)

The same reaction in each source database:
- BiGG APATr (B alanine pyruvate aminotransferase): L-Alanine + Malonate semialdehyde = Beta-Alanine + Pyruvate
- KEGG R00907 (L-alanine:3-oxopropanoate aminotransferase): L-Alanine + 3-Oxopropanoate <=> Pyruvate + beta-Alanine
- MetaCyc 2.6.1.18-RXN: L-alanine + 3-oxopropanoate <=> pyruvate + beta-alanine
- Rhea 14077: 3-oxopropanoate + L-alanine = beta-alanine + pyruvate
- ModelSEED rxn00656 (L-Alanine:3-oxopropanoate aminotransferase; B-alanine-pyruvate aminotransferase; Beta-alanine--pyruvate aminotransferase; L-alanine:3-oxopropanoate aminotransferase; R00907; beta-alanine-alpha-alanine transaminase; beta-alanine-pyruvate aminotransferase; beta-alanine-pyruvate transaminase): L-Alanine + 3-Oxopropanoate = Pyruvate + beta-Alanine
- ModelSEED rxn17652 (L-alanine:3-oxopropanoate aminotransferase; 2.6.1.18-RXN.m; B-alanine-pyruvate aminotransferase; Beta-alanine--pyruvate aminotransferase; L-Alanine:3-oxopropanoate aminotransferase; beta-alanine-alpha-alanine transaminase; beta-alanine-pyruvate aminotransferase; beta-alanine-pyruvate transaminase): L-Alanine + 3-Oxopropanoate = Pyruvate + beta-Alanine
- ModelSEED rxn32229 (Beta-alanine--pyruvate aminotransferase; B-alanine-pyruvate aminotransferase; L-Alanine:3-oxopropanoate aminotransferase; L-alanine:3-oxopropanoate aminotransferase; beta-alanine-alpha-alanine transaminase; beta-alanine-pyruvate aminotransferase; beta-alanine-pyruvate transaminase; rxn55_x): L-Alanine + 3-Oxopropanoate = Pyruvate + beta-Alanine
- ModelSEED rxn32234 (Beta-alanine--pyruvate aminotransferase; B-alanine-pyruvate aminotransferase; L-Alanine:3-oxopropanoate aminotransferase; L-alanine:3-oxopropanoate aminotransferase; beta-alanine-alpha-alanine transaminase; beta-alanine-pyruvate aminotransferase; beta-alanine-pyruvate transaminase; rxn55_p): L-Alanine + 3-Oxopropanoate = Pyruvate + beta-Alanine
- VMH APATr: Pyruvate + beta-alanine => L-alanine + 3-oxopropanoate
